11-methyl-3-oxo-dodecanoyl-ACP (cpd11533) in ModelSEED biochemistry

formula C24H43N2O9PRS, charge -1, mass 567.0

Formed in:
- Malonyl-acyl-carrierprotein- + 9-methyl-decanoyl-ACP <=> CO2 + ACP + 11-methyl-3-oxo-dodecanoyl-ACP (rxn05396, EC 2.3.1.0)
Consumed in:
- NADPH + H+ + 11-methyl-3-oxo-dodecanoyl-ACP <=> NADP + 11-methyl-3-hydroxy-dodecanoyl-ACP (rxn05397, EC 1.1.1.0)